Caption: The schematic diagram is representing the molecular mechanism through which mitochondrial DNA stimulates innate anti-microbial immunity. Under the stress conditions, mitochondrial DNA is released from mitochondria that stimulate the production of pro-inflammatory cytokines (e.g., IL-6, IL-1β, MMP-8, and TNF-α,) and also enhance their release. The escaped mitochondrial DNA following the microbial infection is detected by the cGAS/stimulator of interferon genes (STING) signaling pathway that causes TBK1/IRF3 dependent production of type I interferon and also limits replication of microbes. However, the caspases, e.g., caspase-3, -7, and -9 activation regulates the intrinsic apoptotic signaling pathway. Furthermore, the escaped mitochondrial DNA after stress also stimulates the NLRP3 inflammasome to recruitment and activates caspase-1, which is involved in the cleavage of pro-IL-18 and pro-IL-1β into their active forms.
Paper: Mitochondrial DNA: A Key Regulator of Anti-Microbial Innate Immunity. Saima Kausar, et al. Genes (Basel). 2020 Jan;11(1):86. PMC7017290, F1
Pathway figure: Schematic diagram is representing the molecular mechanism through which mitochondrial DNA stimulates innate anti-microbial immunity
